Equation: a 2-(all-trans-polyprenyl)phenol + NADPH + O2 + H(+) = a 3-(all-trans-polyprenyl)benzene-1,2-diol + NADP(+) + H2O
Participants:
- a 2-(all-trans-polyprenyl)phenol: POLYMER:9516; formula C6H6O(C5H8)n, charge (0)(0)n; polymer of CHEBI:1269
- NADPH [NADPH(4−)]: CHEBI:57783; formula C21H26N7O17P3, charge -4; SMILES NC(=O)C1=CN([C@@H]2O[C@H](COP(=O)([O-])OP(=O)([O-])OC[C@H]3O[C@@H](n4cnc5c(N)ncnc54)[C@H](OP(=O)([O-])[O-])[C@@H]3O)[C@@H](O)[C@H]2O)C=CC1
- O2 [dioxygen]: CHEBI:15379; formula O2, charge 0; SMILES O=O
- H(+) [hydron]: CHEBI:15378; formula H, charge 1; SMILES [H+]
- a 3-(all-trans-polyprenyl)benzene-1,2-diol: POLYMER:9550; formula C6H6O2(C5H8)n, charge (0)(0)n; polymer of CHEBI:62729
- NADP(+) [NADP(3−)]: CHEBI:58349; formula C21H25N7O17P3, charge -3; SMILES NC(=O)c1ccc[n+]([C@@H]2O[C@H](COP(=O)([O-])OP(=O)([O-])OC[C@H]3O[C@@H](n4cnc5c(N)ncnc54)[C@H](OP(=O)([O-])[O-])[C@@H]3O)[C@@H](O)[C@H]2O)c1
- H2O [water]: CHEBI:15377; formula H2O, charge 0; SMILES O
Status: approved, chemically balanced.
General form of 4 reaction(s):
- 2-all-trans-octaprenylphenol + NADPH + O2 + H(+) = 3-(all-trans-octaprenyl)benzene-1,2-diol + NADP(+) + H2O (RHEA:27790)
- 2-all-trans-nonaprenylphenol + NADPH + O2 + H(+) = 3-(all-trans-nonaprenyl)benzene-1,2-diol + NADP(+) + H2O (RHEA:56112)
- 2-all-trans-decaprenylphenol + NADPH + O2 + H(+) = 3-(all-trans-decaprenyl)benzene-1,2-diol + NADP(+) + H2O (RHEA:56116)
- 2-all-trans-heptaprenylphenol + NADPH + O2 + H(+) = 3-(all-trans-heptaprenyl)benzene-1,2-diol + NADP(+) + H2O (RHEA:56120)

Enzymes curated in Swiss-Prot (3 proteins, 3 organisms):
- Escherichia coli (strain K12): ubiI (P25535; experimental; PMID:23709220)
- Neisseria meningitidis serogroup C / serotype 2a (strain ATCC 700532 / DSM 15464 / FAM18): ubiM (A1KVW0; curator inference; PMID:30686758)
- Rhodospirillum rubrum (strain ATCC 11170 / ATH 1.1.1 / DSM 467 / LMG 4362 / NCIMB 8255 / S1): ubiL (Q2RMZ4; curator inference; PMID:30686758)

Literature: PMID:23709220, PMID:4323297, PMID:10802164, PMID:27822549

Enzyme classification: EC 1.14.13.240, 2-polyprenylphenol 6-hydroxylase
Gene Ontology function: GO:0019168 2-polyprenylphenol 6-hydroxylase activity
Cross-references: MetaCyc RXN-18459; KEGG R08768
Rhea entry RHEA:55892.
